EC 2.5.1.36: trihydroxypterocarpan dimethylallyltransferase

Reaction catalysed:
- (6aS,11aS)-3,6a,9-trihydroxypterocarpan + dimethylallyl diphosphate = (6aS,11aS)-2-dimethylallyl-3,6a,9-trihydroxypterocarpan + diphosphate
- (6aS,11aS)-3,6a,9-trihydroxypterocarpan + dimethylallyl diphosphate = (6aS,11aS)-4-dimethylallyl-3,6a,9-trihydroxypterocarpan + diphosphate
Other names: dimethylallyl-diphosphate:(6aS,11aS)-3,6a,9-trihydroxypterocarpan dimethyltransferase; dimethylallylpyrophosphate:3,6a,9-trihydroxypterocarpan dimethylallyltransferase; dimethylallylpyrophosphate:trihydroxypterocarpan dimethylallyl transferase; glyceollin synthase
Comments:
- Part of the glyceollin biosynthesis system in soybean.
Class: Transferases (EC 2.-.-.-) > Transferring alkyl or aryl groups, other than methyl groups (EC 2.5.-.-) > Transferring alkyl or aryl groups, other than methyl groups (EC 2.5.1.-)
Rhea reactions: (6aS,11aS)-3,6a,9-trihydroxypterocarpan + dimethylallyl diphosphate = (6aS,11aS)-2-dimethylallyl-3,6a,9-trihydroxypterocarpan + diphosphate (RHEA:19345); (6aS,11aS)-3,6a,9-trihydroxypterocarpan + dimethylallyl diphosphate = (6aS,11aS)-4-dimethylallyl-3,6a,9-trihydroxypterocarpan + diphosphate (RHEA:23184)
Cofactors recorded on its proteins: Mg(2+) (1), Mn(2+) (1), Co(2+) (1)
Pathways recorded on its proteins:
- Phytoalexin biosynthesis; pterocarpan phytoalexin biosynthesis (1)

Swiss-Prot proteins (1 in 1 organisms):
- Glycine max (Soybean) (Glycine hispida): G4DT (B9A1Q4)
